Sulfadimethoxine Predicted Metabolism Pathway (SMP0174678, PW176356)

Organism: Homo sapiens
Category: Metabolite Pathway / Metabolic

Proteins
Cytochrome P450 3A4 (CYP3A4, P08684)

Compounds and other labels in the diagram
Liver; Sulfadimethoxine

Summary
Metabolites of sildenafil are predicted with biotransformer.

References
PMID 35536252, PMID 11181494, PMID 3460094, PMID 3267210